3-isopropylmalate dehydrogenase (leuB, b0073, UniProt P30125); also called 3-IPM-DH, Beta-IPM dehydrogenase, IMDH

Organism: Escherichia coli K-12 MG1655
EC: 1.1.1.85
Location: Cytoplasm
General function: Involved in magnesium ion binding
Specific function: Catalyzes the oxidation of 3-carboxy-2-hydroxy-4- methylpentanoate (3-isopropylmalate) to 3-carboxy-4-methyl-2- oxopentanoate. The product decarboxylates to 4-methyl-2 oxopentanoate

Pathways:
Leucine Biosynthesis (PW000811); Operon: leucine biosynthesis (PW001880); Secondary Metabolite: Leucine biosynthesis (PW000980); Secondary Metabolites: Valine and I-leucine biosynthesis from pyruvate (PW000978)

Metabolites:
2-Isopropyl-3-oxosuccinate; 2-Ketobutyric acid; 3-Isopropylmalate; Carbon dioxide; D-Erythro-3-Methylmalate; Hydrogen ion; Ketoleucine; NAD; NADH

Gene Ontology:
Component: cell part; cytoplasm; intracellular part
Function: 3-isopropylmalate dehydrogenase activity; binding; catalytic activity; cation binding; ion binding; magnesium ion binding; metal ion binding; NAD or NADH binding; nucleotide binding; oxidoreductase activity; oxidoreductase activity, acting on CH-OH group of donors; oxidoreductase activity, acting on the CH-OH group of donors, NAD or NADP as acceptor
Process: branched chain family amino acid metabolic process; cellular amino acid and derivative metabolic process; cellular amino acid metabolic process; cellular metabolic process; leucine biosynthetic process; leucine metabolic process; metabolic process; oxidation reduction

References:
PMID 9278503, PMID 16738553, PMID 8119295, PMID 9298646, PMID 8875643, PMID 9086278, PMID 1630901